One subsystem of iSF_1195, a genome-scale metabolic model of Shigella flexneri 2a str. 301: 113 reactions and 70 genes.

1. Silver transport out via proton antiport
   Silver [cytosol] + H+ [extracellular space] -> Silver [extracellular space] + H+ [cytosol]
   Genes: ylcB and ylcC and cusB and ybdE

2. Aerobactin Fe-loading reaction (spontaneous)
   Aerobactin minus Fe3 + Iron (Fe3+) -> Aerobactin  (extracellular space)
   Genes: none (spontaneous)

3. Aerobactin reductase
   2 Aerobactin + Flavin adenine dinucleotide reduced -> 2 Aerobactin minus Fe3 + Flavin adenine dinucleotide oxidized + 2 Fe2+ + 2 H+  (cytosol)

4. Aerobactin secretion (to periplasm)
   Aerobactin minus Fe3 [cytosol] + H+ [periplasm] -> Aerobactin minus Fe3 [periplasm] + H+ [cytosol]

5. Iron (Fe+2) transport out via proton antiport (periplasm)
   Fe2+ [cytosol] + H+ [periplasm] -> Fe2+ [periplasm] + H+ [cytosol]
   Genes: fieF

6. Iron (II) transport via ABC system (periplasm)
   ATP [cytosol] + Fe2+ [periplasm] + H2O [cytosol] -> ADP [cytosol] + Fe2+ [cytosol] + H+ [cytosol] + Phosphate [cytosol]
   Genes: feoB

7. Iron (II) transport in via proton symport (periplasm)
   Fe2+ [periplasm] + H+ [periplasm] -> Fe2+ [cytosol] + H+ [cytosol]
   Genes: mntH

8. Iron (+2) transport in via permease (no H+)
   Fe2+ [periplasm] -> Fe2+ [cytosol]
   Genes: ygiE

9. Ferroxidase, EC 1.16.3.1
   4 Fe2+ + 4 H+ + O2 -> 4 Iron (Fe3+) + 2 H2O  (periplasm)
   Genes: yacK

10. Iron (III) transport via ABC system (periplasm to cytoplasm), EC 3.6.3.30
   ATP [cytosol] + Iron (Fe3+) [periplasm] + H2O [cytosol] -> ADP [cytosol] + Iron (Fe3+) [cytosol] + H+ [cytosol] + Phosphate [cytosol]

11. Aerobactin reductase
   2 Aerobactin + Reduced FMN -> 2 Aerobactin minus Fe3 + 2 Fe2+ + FMN + 2 H+  (cytosol)

12. Aerobactin reductase
   2 Aerobactin + Reduced riboflavin -> 2 Aerobactin minus Fe3 + 2 Fe2+ + 2 H+ + Riboflavin  (cytosol)

13. Calcium (Ca+2) transport out via proton antiport (periplasm)
   Calcium [cytosol] + H+ [periplasm] -> Calcium [periplasm] + H+ [cytosol]
   Genes: chaA

14. Calcium / sodium antiporter (1:1)
   Calcium [cytosol] + Sodium [periplasm] <-> Calcium [periplasm] + Sodium [cytosol]
   Genes: yrbG

15. Chloride transport out via proton antiport (2:1) (periplasm)
   2 Chloride [periplasm] + H+ [cytosol] -> 2 Chloride [cytosol] + H+ [periplasm]
   Genes: yadQ or SF1613

16. Copper (Cu +1) ABC transporter (periplasm), EC 3.6.3.54
   ATP [cytosol] + Cu+ [cytosol] + H2O [cytosol] -> ADP [cytosol] + Cu+ [periplasm] + H+ [cytosol] + Phosphate [cytosol]
   Genes: copA

17. Cuprous Oxidase (Cu+1), EC 1.16.3
   4 Cu+ + 4 H+ + O2 -> 4 Copper + 2 H2O  (periplasm)
   Genes: yacK

18. Copper transport in via permease (no H+)
   Copper [periplasm] -> Copper [cytosol]
   Genes: ygiE

19. Copper (Cu+2) ABC transporter (periplasm), EC 3.6.3.4
   ATP [cytosol] + Copper [cytosol] + H2O [cytosol] -> ADP [cytosol] + Copper [periplasm] + H+ [cytosol] + Phosphate [cytosol]
   Genes: zntA

20. Coprogen(Fe(III)) reductase
   2 Coprogen + Flavin adenine dinucleotide reduced -> 2 Coprogen unloaded (no Fe(III)) + Flavin adenine dinucleotide oxidized + 2 Fe2+ + 2 H+  (cytosol)

21. Coprogen unloaded secretion
   Coprogen unloaded (no Fe(III)) [cytosol] + H+ [periplasm] -> Coprogen unloaded (no Fe(III)) [periplasm] + H+ [cytosol]

22. Coprogen unloaded secretion (extracellular)
   Coprogen unloaded (no Fe(III)) [periplasm] + H+ [periplasm] -> Coprogen unloaded (no Fe(III)) [extracellular space] + H+ [cytosol]

23. Coprogen Fe-loading reaction (spontaneaous)
   Coprogen unloaded (no Fe(III)) + Iron (Fe3+) -> Coprogen  (extracellular space)
   Genes: none (spontaneous)

24. Coprogen(Fe(III)) reductase
   2 Coprogen + Reduced FMN -> 2 Coprogen unloaded (no Fe(III)) + 2 Fe2+ + FMN + 2 H+  (cytosol)

25. Coprogen(Fe(III)) reductase
   2 Coprogen + Reduced riboflavin -> 2 Coprogen unloaded (no Fe(III)) + 2 Fe2+ + 2 H+ + Riboflavin  (cytosol)

26. Cyanide sulfurtransferase (periplasmic), EC 2.8.1.1
   Hydrogen cyanide + Thiosulfate -> H+ + Sulfite + Thiocyanate  (periplasm)
   Genes: pspE

27. FMNH2-dependent monooxygenase, EC 1.14.14.5
   Reduced FMN + Isethionic acid + O2 -> FMN + Glycolaldehyde + H2O + H+ + Sulfite  (cytosol)
   Genes: ycbN

28. FMNH2-dependent monooxygenase (methanesulfonate), EC 1.14.14.34, 1.14.14.5
   Reduced FMN + Methanesulfonate + O2 -> Formaldehyde + FMN + H2O + H+ + Sulfite  (cytosol)
   Genes: ycbN

29. FMNH2-dependent monooxygenase (ethanesulfonate)
   Ethanesulfonate + Reduced FMN + O2 -> Acetaldehyde + FMN + H2O + H+ + Sulfite  (cytosol)
   Genes: ycbN

30. FMNH2-dependent monooxygenase (butanesulfonate), EC 1.14.14.5
   Butanesulfonate + Reduced FMN + O2 -> Butanal + FMN + H2O + H+ + Sulfite  (cytosol)
   Genes: ycbN

31. FMNH2-dependent monooxygenase (sulfoacetate)
   Reduced FMN + O2 + Sulfoacetate -> FMN + Glyoxylate + H2O + H+ + Sulfite  (cytosol)
   Genes: ycbN

32. Ferric 2,3-dihydroxybenzoylserine transport via ABC system (periplasm)
   ATP [cytosol] + Ferric 2,3-dihydroxybenzoylserine [periplasm] + H2O [cytosol] -> ADP [cytosol] + Ferric 2,3-dihydroxybenzoylserine [cytosol] + H+ [cytosol] + Phosphate [cytosol]
   Genes: fepB and fepC and fepD and fepG

33. Release of Fe(III) from ferric 2,3-dihydroxybenzoylserine
   Ferric 2,3-dihydroxybenzoylserine -> 2,3-dihydroxybenzoylserine + Iron (Fe3+)  (cytosol)

34. Ferric-dicitrate transport via ABC system (periplasm)
   ATP [cytosol] + Fe(III)hydroxamate [periplasm] + H2O [cytosol] -> ADP [cytosol] + Fe(III)hydroxamate [cytosol] + H+ [cytosol] + Phosphate [cytosol]
   Genes: fhuB and fhuC and fhuD

35. Fe(III)hydroxamate reductase
   Flavin adenine dinucleotide reduced + 2 Fe(III)hydroxamate -> Flavin adenine dinucleotide oxidized + 2 Fe2+ + 2 Fe(III)hydoxamate, unloaded + 2 H+  (cytosol)

36. Fe(III)hydroxamate unloaded secretion
   Fe(III)hydoxamate, unloaded [cytosol] + H+ [periplasm] -> Fe(III)hydoxamate, unloaded [periplasm] + H+ [cytosol]

37. Fe(III)hydroxamate unloaded secretion (extracellular)
   Fe(III)hydoxamate, unloaded [periplasm] + H+ [periplasm] -> Fe(III)hydoxamate, unloaded [extracellular space] + H+ [cytosol]

38. Fe(III) hydroxamate Fe-loading reaction (spontaneaous)
   Iron (Fe3+) + Fe(III)hydoxamate, unloaded -> Fe(III)hydroxamate  (extracellular space)
   Genes: none (spontaneous)

39. Fe(III)hydroxamate reductase
   2 Fe(III)hydroxamate + Reduced FMN -> 2 Fe2+ + 2 Fe(III)hydoxamate, unloaded + FMN + 2 H+  (cytosol)

40. Fe(III)hydroxamate reductase
   2 Fe(III)hydroxamate + Reduced riboflavin -> 2 Fe2+ + 2 Fe(III)hydoxamate, unloaded + 2 H+ + Riboflavin  (cytosol)

41. Ferrichrome transport via ABC system (periplasm), EC 3.6.3.34
   ATP [cytosol] + Ferrichrome [periplasm] + H2O [cytosol] -> ADP [cytosol] + Ferrichrome [cytosol] + H+ [cytosol] + Phosphate [cytosol]
   Genes: fhuB and fhuC and fhuD

42. Ferrichrome reductase
   Flavin adenine dinucleotide reduced + 2 Ferrichrome -> Flavin adenine dinucleotide oxidized + 2 Fe2+ + 2 Ferrichrome minus Fe(III) + 2 H+  (cytosol)

43. Ferrichrome (minus Fe) secretion (to periplasm)
   Ferrichrome minus Fe(III) [cytosol] + H+ [periplasm] -> Ferrichrome minus Fe(III) [periplasm] + H+ [cytosol]

44. Ferrichrome (minus Fe) secretion (to extracellular)
   Ferrichrome minus Fe(III) [periplasm] + H+ [periplasm] -> Ferrichrome minus Fe(III) [extracellular space] + H+ [cytosol]

45. Ferrichrome Fe(III)-loading reaction (spontaneous)
   Iron (Fe3+) + Ferrichrome minus Fe(III) -> Ferrichrome  (extracellular space)
   Genes: none (spontaneous)

46. Ferrichrome reductase
   2 Ferrichrome + Reduced FMN -> 2 Fe2+ + 2 Ferrichrome minus Fe(III) + FMN + 2 H+  (cytosol)

47. Ferrichrome reductase
   2 Ferrichrome + Reduced riboflavin -> 2 Fe2+ + 2 Ferrichrome minus Fe(III) + 2 H+ + Riboflavin  (cytosol)

48. Fe-enterobactin transport via ABC system (periplasm), EC 3.6.3.34
   ATP [cytosol] + Fe-enterobactin [periplasm] + H2O [cytosol] -> ADP [cytosol] + Fe-enterobactin [cytosol] + H+ [cytosol] + Phosphate [cytosol]
   Genes: fepB and fepC and fepD and fepG

49. Enterochelin Esterase (Fe containing)
   Fe-enterobactin + 3 H2O -> 3 2,3-dihydroxybenzoylserine + Iron (Fe3+) + 3 H+  (cytosol)
   Genes: fes

50. Fe-enterobactin reduction (Fe(III)-unloading)
   Flavin adenine dinucleotide reduced + 2 Fe-enterobactin -> 2 Enterochelin + Flavin adenine dinucleotide oxidized + 2 Fe2+ + 2 H+  (cytosol)

51. Enterochelin Esterase, EC 3.1.1
   Enterochelin + 3 H2O -> 3 2,3-dihydroxybenzoylserine + 3 H+  (cytosol)
   Genes: fes

52. Enterobactin hydrolase
   Enterochelin + H2O -> 2-3-dihydroxybenzoylserine trimer  (cytosol)
   Genes: fes

53. Fe-enterobactin reduction (Fe(III)-unloading)
   2 Fe-enterobactin + Reduced FMN -> 2 Enterochelin + 2 Fe2+ + FMN + 2 H+  (cytosol)

54. Fe-enterobactin reduction (Fe(III)-unloading)
   2 Fe-enterobactin + Reduced riboflavin -> 2 Enterochelin + 2 Fe2+ + 2 H+ + Riboflavin  (cytosol)

55. Enterochelin transport (secretion periplasm)
   Enterochelin [periplasm] + H+ [periplasm] -> Enterochelin [extracellular space] + H+ [cytosol]
   Genes: tolC

56. Enterobactin Fe(III) binding (spontaneous)
   Enterochelin + Iron (Fe3+) -> Fe-enterobactin  (extracellular space)
   Genes: none (spontaneous)

57. Ferroxamine transport via ABC system (periplasm)
   ATP [cytosol] + Generic ferrioxamine-Fe-III [periplasm] + H2O [cytosol] -> ADP [cytosol] + Generic ferrioxamine-Fe-III [cytosol] + H+ [cytosol] + Phosphate [cytosol]
   Genes: fhuB and fhuC and fhuD

58. Ferroxamine reductase
   Flavin adenine dinucleotide reduced + 2 Generic ferrioxamine-Fe-III -> Flavin adenine dinucleotide oxidized + 2 Fe2+ + 2 Ferroxamine minus Fe(3) + 2 H+  (cytosol)
   Genes: fhuF

59. Ferroxamine (minus Fe3) secretion (to periplasm)
   Ferroxamine minus Fe(3) [cytosol] + H+ [periplasm] -> Ferroxamine minus Fe(3) [periplasm] + H+ [cytosol]

60. Ferroxamine (minus Fe3) secretion (to extracellular)
   Ferroxamine minus Fe(3) [periplasm] + H+ [periplasm] -> Ferroxamine minus Fe(3) [extracellular space] + H+ [cytosol]

61. Ferroxamine Fe3-loading reaction (spontaneous)
   Iron (Fe3+) + Ferroxamine minus Fe(3) -> Generic ferrioxamine-Fe-III  (extracellular space)
   Genes: none (spontaneous)

62. Ferroxamine reductase
   2 Generic ferrioxamine-Fe-III + Reduced FMN -> 2 Fe2+ + 2 Ferroxamine minus Fe(3) + FMN + 2 H+  (cytosol)
   Genes: fhuF

63. Ferroxamine reductase
   2 Generic ferrioxamine-Fe-III + Reduced riboflavin -> 2 Fe2+ + 2 Ferroxamine minus Fe(3) + 2 H+ + Riboflavin  (cytosol)
   Genes: fhuF

64. Hydrogen sulfide oxidation
   Hydrogen sulfide + 2 O2 -> 2 H+ + Sulfate  (cytosol)

65. Mercury (Hg+2) ABC transporter (periplasm)
   ATP [cytosol] + H2O [cytosol] + Mercury charged 2 [cytosol] -> ADP [cytosol] + H+ [cytosol] + Mercury charged 2 [periplasm] + Phosphate [cytosol]
   Genes: zntA

66. Mercury (Hg+2) transport out via proton antiport (periplasm)
   H+ [periplasm] + Mercury charged 2 [cytosol] -> H+ [cytosol] + Mercury charged 2 [periplasm]
   Genes: fieF

67. Molybdate transport via ABC system (periplasm), EC 3.6.3.29
   ATP [cytosol] + H2O [cytosol] + Molybdate [periplasm] -> ADP [cytosol] + H+ [cytosol] + Molybdate [cytosol] + Phosphate [cytosol]
   Genes: modA and modB and modC

68. Nitrious oxide transport (diffusion)
   Nitrous oxide [periplasm] <-> Nitrous oxide [cytosol]
   Genes: none (spontaneous)

69. Sodium proton antiporter (H:NA is 1.5) (periplasm)
   3 H+ [periplasm] + 2 Sodium [cytosol] -> 3 H+ [cytosol] + 2 Sodium [periplasm]
   Genes: nhaB

70. Sodium proton antiporter (H:NA is 2) (periplasm)
   2 H+ [periplasm] + Sodium [cytosol] -> 2 H+ [cytosol] + Sodium [periplasm]
   Genes: nhaA

71. Sodium transport out via proton antiport (cytoplasm to periplasm)
   H+ [periplasm] + Sodium [cytosol] -> H+ [cytosol] + Sodium [periplasm]
   Genes: cmr or chaA

72. Ammonia reversible transport (periplasm)
   Ammonium [periplasm] <-> Ammonium [cytosol]
   Genes: amtB (can also be spontaneous)

73. NO transport (diffusion)
   Nitric oxide [periplasm] <-> Nitric oxide [cytosol]
   Genes: none (spontaneous)

74. O2 transport via diffusion (periplasm)
   O2 [periplasm] <-> O2 [cytosol]
   Genes: none (spontaneous)

75. Phosphate reversible transport via symport (periplasm)
   H+ [periplasm] + Phosphate [periplasm] <-> H+ [cytosol] + Phosphate [cytosol]
   Genes: pitB

76. Phosphate transport via ABC system (uptake, periplasm), EC 3.6.3.27
   ATP [cytosol] + H2O [cytosol] + Phosphate [periplasm] -> ADP [cytosol] + H+ [cytosol] + 2 Phosphate [cytosol]
   Genes: pstA and pstB and pstC and pstS

77. Magnesium (Mg+2) transport in/out via proton antiport (periplasm)
   2 H+ [cytosol] + Magnesium [periplasm] <-> 2 H+ [periplasm] + Magnesium [cytosol]

78. Magnesium (+2) transport in via diffusion
   Magnesium [periplasm] -> Magnesium [cytosol]
   Genes: corA

79. Magnesium (Mg+2) ABC transporter (ubtake, periplasm), EC 3.6.3.2
   ATP [cytosol] + H2O [cytosol] + Magnesium [periplasm] -> ADP [cytosol] + H+ [cytosol] + Magnesium [cytosol] + Phosphate [cytosol]
   Genes: mgtA

80. Selenate reductase
   Menaquinol 8 + Selenate -> H2O + Menaquinone 8 + Selenite  (cytosol)
   Genes: ynfE and ynfF and SF1610 and SF1611

81. Selenate glutathione reductase
   4 Reduced glutathione + 2 H+ + Selenite -> Selenodiglutathione + Oxidized glutathione + 3 H2O  (cytosol)

82. Selenate glutathione reductase II
   Selenodiglutathione + H+ + Nicotinamide adenine dinucleotide phosphate - reduced -> Glutathiolselenolate + Reduced glutathione + Nicotinamide adenine dinucleotide phosphate  (cytosol)

83. Selenate glutathione reductase III
   Glutathiolselenolate + Nicotinamide adenine dinucleotide phosphate - reduced -> Reduced glutathione + Nicotinamide adenine dinucleotide phosphate + Selenide  (cytosol)

84. Arsenate reductase, EC 1.20.4.1
   Arsenate + 2 Reduced glutathione -> Arsenite + Oxidized glutathione + H2O  (cytosol)
   Genes: arsC and grxB

85. Sulfate transport via ABC system (periplasm), EC 3.6.3.25
   ATP [cytosol] + H2O [cytosol] + Sulfate [periplasm] -> ADP [cytosol] + H+ [cytosol] + Phosphate [cytosol] + Sulfate [cytosol]
   Genes: modA and modB and modC

86. SO2 transport via diffusion (periplasm)
   Sulfur dioxide [periplasm] <-> Sulfur dioxide [cytosol]
   Genes: none (spontaneous)

87. Sulfate transport in via proton symport (periplasm to cytoplasm)
   H+ [periplasm] + Sulfate [periplasm] -> H+ [cytosol] + Sulfate [cytosol]
   Genes: ychM

88. Tungstate transport via ABC system (periplasm), EC 3.6.3.55
   ATP [cytosol] + H2O [cytosol] + Tungstate [periplasm] -> ADP [cytosol] + H+ [cytosol] + Phosphate [cytosol] + Tungstate [cytosol]
   Genes: modA and modB and modC

89. Salmochelin s2 Fe III transport via ABC system periplasm
   ATP [cytosol] + H2O [cytosol] + Salmochelin-S2-Fe-III [periplasm] -> ADP [cytosol] + H+ [cytosol] + Phosphate [cytosol] + Salmochelin-S2-Fe-III [cytosol]
   Genes: fepB and fepC and fepD and fepG

90. Salmochelin s2 Fe III sequestration
   Iron (Fe3+) + Salmochelin-S2 -> Salmochelin-S2-Fe-III  (extracellular space)
   Genes: none (spontaneous)

91. Salmochelin S4 Fe III transport via ABC system periplasm
   ATP [cytosol] + H2O [cytosol] + Salmochelin-S4-Fe-III [periplasm] -> ADP [cytosol] + H+ [cytosol] + Phosphate [cytosol] + Salmochelin-S4-Fe-III [cytosol]
   Genes: fepB and fepC and fepD and fepG

92. Salmochelin S4 Fe III binding spontaneous
   Iron (Fe3+) + Salmochelin-S4 -> Salmochelin-S4-Fe-III  (extracellular space)
   Genes: none (spontaneous)

93. Cadmium (Cd+2) ABC transporter (periplasm), EC 3.6.3.46, 3.6.3.3
   ATP [cytosol] + Cadmium [cytosol] + H2O [cytosol] -> ADP [cytosol] + Cadmium [periplasm] + H+ [cytosol] + Phosphate [cytosol]
   Genes: zntA

94. Cadmium (+2) transport in via permease (no H+)
   Cadmium [periplasm] -> Cadmium [cytosol]
   Genes: ygiE

95. Cadmium (Cd+2) transport out via proton antiport (periplasm)
   Cadmium [cytosol] + H+ [periplasm] -> Cadmium [periplasm] + H+ [cytosol]
   Genes: fieF or ybgR

96. Cobalt (Co+2) ABC transporter (periplasm)
   ATP [cytosol] + Co2+ [cytosol] + H2O [cytosol] -> ADP [cytosol] + Co2+ [periplasm] + H+ [cytosol] + Phosphate [cytosol]
   Genes: zntA

97. Cobalt transport in via permease (no H+)
   Co2+ [periplasm] -> Co2+ [cytosol]
   Genes: ygiE or corA

98. Cobalt (Co+2) transport out via proton antiport (periplasm)
   Co2+ [cytosol] + H+ [periplasm] -> Co2+ [periplasm] + H+ [cytosol]
   Genes: ybgR or fieF

99. Potassium transport in via proton symport (periplasm)
   H+ [periplasm] + Potassium [periplasm] -> H+ [cytosol] + Potassium [cytosol]
   Genes: (sapD and trkA and trkH) or kch or trkD

100. Potassium transport out via proton antiport (periplasm)
   H+ [periplasm] + Potassium [cytosol] -> H+ [cytosol] + Potassium [periplasm]
   Genes: chaA or cmr or SF3369 or kefC

101. Manganese (Mn+2) transport out via proton antiport (periplasm)
   H+ [periplasm] + Manganese [cytosol] -> H+ [cytosol] + Manganese [periplasm]
   Genes: fieF or ybgR

102. Manganese transport in via permease (no H+)
   Manganese [periplasm] -> Manganese [cytosol]
   Genes: ygiE

103. Manganese Mn2 transport via ABC system periplasm, EC 3.6.3.35
   ATP [cytosol] + H2O [cytosol] + Manganese [periplasm] -> ADP [cytosol] + H+ [cytosol] + Manganese [cytosol] + Phosphate [cytosol]
   Genes: sitA and sitB and sitC and sitD

104. Nickle (Ni+2) ABC transporter (periplasm), EC 3.6.3.24
   ATP [cytosol] + H2O [cytosol] + Nickel [cytosol] -> ADP [cytosol] + H+ [cytosol] + Nickel [periplasm] + Phosphate [cytosol]
   Genes: zntA

105. Nickel (+2) transport in via permease (no H+)
   Nickel [periplasm] -> Nickel [cytosol]
   Genes: corA

106. Nickle (Ni+2) transport out via proton antiport (periplasm)
   H+ [periplasm] + Nickel [cytosol] -> H+ [cytosol] + Nickel [periplasm]
   Genes: fieF or ybgR

107. Nickel transport via ABC system (uptake, periplasm), EC 3.6.3.24
   ATP [cytosol] + H2O [cytosol] + Nickel [periplasm] -> ADP [cytosol] + H+ [cytosol] + Nickel [cytosol] + Phosphate [cytosol]
   Genes: (nikA and nikB and nikC and nikD and nikE) or mgtA

108. Nitrite transport in via proton symport, reversible (periplasm)
   H+ [periplasm] + Nitrite [periplasm] <-> H+ [cytosol] + Nitrite [cytosol]
   Genes: nirC or narK

109. Nitrate transport in via nitrite antiport (periplasm)
   Nitrite [cytosol] + Nitrate [periplasm] -> Nitrite [periplasm] + Nitrate [cytosol]
   Genes: narK

110. Zinc (Zn+2) ABC transporter, efflux (periplasm), EC 3.6.3.5
   ATP [cytosol] + H2O [cytosol] + Zinc [cytosol] -> ADP [cytosol] + H+ [cytosol] + Phosphate [cytosol] + Zinc [periplasm]
   Genes: zntA

111. Zinc transport in via permease (no H+)
   Zinc [periplasm] -> Zinc [cytosol]
   Genes: ygiE

112. Zinc (Zn+2) transport out via proton antiport (periplasm)
   H+ [periplasm] + Zinc [cytosol] -> H+ [cytosol] + Zinc [periplasm]
   Genes: fieF or ybgR

113. Zinc (Zn+2) transport via ABC system (periplasm), EC 3.6.3.5
   ATP [cytosol] + H2O [cytosol] + Zinc [periplasm] -> ADP [cytosol] + H+ [cytosol] + Phosphate [cytosol] + Zinc [cytosol]
   Genes: yebL and SF1869 and znuC

Subsystem: Inorganic Ion Transport and Metabolism